UBE3C (ubiquitin protein ligase E3C)
Signalling relations curated in SPIKE. Organism: Homo sapiens.

Interacts with: PTP4A3 (Y2H) [PMID 17145710]